ModelSEED biochemistry: compounds

a pyoverdine (cpd45204): formula C16H17N4O4R2, charge 1; SMILES *CCC(=O)NC1=Cc2cc(O)c(O)cc2N2C1=[NH+]CC[C@H]2C(=O)N*; MetaCyc Pyoverdines
a salmochelin (cpd45205): MetaCyc Salmochelins
a hydroxamate siderophore (cpd45206): MetaCyc Hydroxamate-siderophores
a phytosiderophore (cpd45207): MetaCyc Phytosiderophores
a thiazoline siderophore (cpd45208): formula C3H5NRS, charge 1; SMILES *C1=[NH+]CCS1; MetaCyc Thiazoline-siderophores
a muconate (cpd45209): formula C6H4O4, charge -2, mass 140.095; SMILES O=C([O-])C=CC=CC(=O)[O-]; InChIKey TXXHDPDFNKHHGW-UHFFFAOYSA-L; synonyms 5-carboxypenta-2,4-dienoate; MetaCyc Muconate
a glycine lipid (cpd45211): formula C8H10NO5R2, charge -1; SMILES *CC(=O)O[C@H](C*)CC(=O)NCC(=O)[O-]; MetaCyc Glycine-Lipids
2-deoxy-D-ribopyranose (cpd45212): formula C5H10O4, charge 0, mass 134.132; SMILES OC1C[C@H](O)[C@H](O)CO1; InChIKey ZVQAVWAHRUNNPG-PYHARJCCSA-N; MetaCyc 2-Deoxy-D-Ribopyranose
a lyso-glycine lipid (cpd45215): formula C6H9NO4R, charge -1; SMILES *C[C@@H](O)CC(=O)NCC(=O)[O-]; synonyms an Nalpha-[(3R)-3-hydroxyacyl]-glycine; MetaCyc Lyso-Glycine-Lipids
L-tagatofuranose (cpd45216): formula C6H12O6, charge 0, mass 180.157; SMILES OC[C@@H]1OC(O)(CO)[C@H](O)[C@@H]1O; InChIKey RFSUNEUAIZKAJO-JMSAOHGTSA-N; MetaCyc L-tagatofuranose
L-tagatopyranose (cpd45217): formula C6H12O6, charge 0, mass 180.157; SMILES OCC1(O)OC[C@H](O)[C@@H](O)[C@H]1O; InChIKey LKDRXBCSQODPBY-JMSAOHGTSA-N; MetaCyc L-tagatopyranose
L-psicofuranose (cpd45218): formula C6H12O6, charge 0, mass 180.157; SMILES OC[C@@H]1OC(O)(CO)[C@@H](O)[C@H]1O; InChIKey RFSUNEUAIZKAJO-NNXAEHONSA-N; synonyms L-furanallulose; MetaCyc L-psicofuranose
L-psicopyranose (cpd45219): formula C6H12O6, charge 0, mass 180.157; SMILES OCC1(O)OC[C@H](O)[C@H](O)[C@@H]1O; InChIKey LKDRXBCSQODPBY-NNXAEHONSA-N; MetaCyc L-psicopyranose
D-lyxofuranose (cpd45220): formula C5H10O5, charge 0, mass 150.131; SMILES OC[C@H]1OC(O)[C@@H](O)[C@H]1O; InChIKey HMFHBZSHGGEWLO-AGQMPKSLSA-N; MetaCyc D-Lyxofuranose
a pentaric acid (cpd45221): MetaCyc Pentaric-Acids
a 3-carboxy-omega-(methylsulfanyl)-2-oxoalkanoate (cpd45222): formula C5H4O5RS, charge -2; SMILES CS*C(C(=O)[O-])C(=O)C(=O)[O-]; MetaCyc CPD-21521
L-lyxofuranose (cpd45224): formula C5H10O5, charge 0, mass 150.131; SMILES OC[C@@H]1OC(O)[C@H](O)[C@@H]1O; InChIKey HMFHBZSHGGEWLO-AEQNFAKKSA-N; synonyms L-lyxo-pentofuranose; MetaCyc L-Lyxofuranose
L-mannofuranose (cpd45225): formula C6H12O6, charge 0, mass 180.157; SMILES OC[C@H](O)[C@@H]1OC(O)[C@H](O)[C@@H]1O; InChIKey AVVWPBAENSWJCB-ZZWDRFIYSA-N; MetaCyc L-mannofuranose
an arabinofuranose (cpd45226): formula C5H10O5, charge 0, mass 150.131; SMILES OCC1OC(O)[C@H](O)[C@H]1O; InChIKey HMFHBZSHGGEWLO-KGIDARAMSA-N; MetaCyc Arabinofuranoses
L-ribose (cpd45227): formula C5H10O5, charge 0, mass 150.131; SMILES O=C[C@@H](O)[C@@H](O)[C@@H](O)CO; InChIKey PYMYPHUHKUWMLA-MROZADKFSA-N; MetaCyc L-Ribose
L-galactofuranose (cpd45228): formula C6H12O6, charge 0, mass 180.157; SMILES OC[C@H](O)[C@H]1OC(O)[C@@H](O)[C@@H]1O; InChIKey AVVWPBAENSWJCB-VSOAQEOCSA-N; MetaCyc L-galactofuranose
an acyl group (cpd45229): MetaCyc Acyl-Group
dihydroformononetin (cpd45231): formula C16H14O4, charge 0, mass 270.284; SMILES COc1ccc(C2COc3cc(O)ccc3C2=O)cc1; InChIKey INYISIYHXQDCPK-UHFFFAOYSA-N; MetaCyc CPD-24420
an (R)-isoflavanone (cpd45232): formula C15H2O2R10, charge 0; SMILES *c1c(*)c(*)c([C@H]2C(=O)c3c(*)c(*)c(*)c(*)c3OC2*)c(*)c1*; MetaCyc R-Isoflavanones; reaction: NADP + an (R)-isoflavanone <=> NADPH + H+ + Isoflavones (rxn57281)
dihydrodaidzein (cpd45233): formula C15H12O4, charge 0, mass 256.257; SMILES O=C1c2ccc(O)cc2OCC1c1ccc(O)cc1; InChIKey JHYXBPPMXZIHKG-UHFFFAOYSA-N; synonyms 4',7-dihydroxyisoflavanone; 7-hydroxy-3-(4-hydroxyphenyl)-2,3-dihydro-4H-chromen-4-one; MetaCyc CPD-24412
an (S)-isoflavanone (cpd45234): formula C15H2O2R10, charge 0; SMILES *c1c(*)c(*)c([C@@H]2C(=O)c3c(*)c(*)c(*)c(*)c3OC2*)c(*)c1*; MetaCyc S-Isoflavanones
L-ribofuranose (cpd45235): formula C5H10O5, charge 0, mass 150.131; SMILES OC[C@@H]1OC(O)[C@@H](O)[C@H]1O; InChIKey HMFHBZSHGGEWLO-OWMBCFKOSA-N; synonyms (3S,4R,5S)-5-(hydroxymethyl)tetrahydrofuran-2,3,4-triol; MetaCyc L-Ribofuranose
L-ribopyranose (cpd45236): formula C5H10O5, charge 0, mass 150.131; SMILES OC1OC[C@H](O)[C@H](O)[C@@H]1O; InChIKey SRBFZHDQGSBBOR-OWMBCFKOSA-N; MetaCyc L-Ribopyranose
arabinose (cpd45237): MetaCyc Arabinoses
a (4S)-4,2'-dihydroxyisoflavan (cpd45238): formula C15H5O3R9, charge 0; SMILES *c1c(*)c(*)c(C2C(*)Oc3c(*)c(*)c(*)c(*)c3[C@H]2O)c(O)c1*; MetaCyc 4S-4-2prime-dihydroxyisoflavans
lyxose (cpd45239): MetaCyc Lyxose
xylose (cpd45240): MetaCyc D-L-Xylose
ribose (cpd45241): synonyms Rib; ribo-pentose; MetaCyc Ribose
a D-ketopentose (cpd45242): MetaCyc D-Ketopentoses
L-glycero-D-manno-heptose (cpd45243): formula C7H14O7, charge 0, mass 210.183; SMILES OC[C@H](O)[C@H]1OC(O)[C@@H](O)[C@@H](O)[C@@H]1O; InChIKey BGWQRWREUZVRGI-OLLRPPRZSA-N; MetaCyc CPD-21358
D-idopyranuronate (cpd45244): formula C6H9O7, charge -1, mass 193.133; SMILES O=C([O-])[C@H]1OC(O)[C@@H](O)[C@H](O)[C@H]1O; InChIKey AEMOLEFTQBMNLQ-ISAMGBGPSA-M; synonyms D-idopyranuronic acid; MetaCyc D-idopyranuronate
a flavonol 3-O-galactoside (cpd45245): formula C21H20O8, charge 0, mass 400.384; SMILES O=c1c(OC2O[C@H](CO)[C@H](O)[C@H](O)[C@H]2O)c(-c2ccccc2)oc2ccccc12; InChIKey XUDNWQSXPROHLK-LEIZQOOTSA-N; MetaCyc Flavonol-3-O-Galactosides
3-deoxy-D-manno-2-octulosonate (cpd45246): formula C8H13O8, charge -1, mass 237.186; SMILES O=C([O-])C1(O)C[C@@H](O)[C@@H](O)[C@@H]([C@H](O)CO)O1; InChIKey NNLZBVFSCVTSLA-XMABDTGBSA-M; synonyms 2-keto-3-deoxyoctulosonic acid pyranose; 3-deoxy-D-manno-oct-2-ulosonate; 3-deoxy-D-manno-octulosonate; MetaCyc CPD-21351
a secoiridoid (cpd45247): MetaCyc Secoiridoids
a catecholate siderophore (cpd45248): MetaCyc Catecholate-siderophores
a flavonol-3-O-glucoside-7-O-rhamnoside (cpd45249): MetaCyc Flavonol-3-O-Glucoside-7-O-Rhamnosides
a flavonol-3-O-[D-glucopyranosyl(1->6)D-glucopyranoside]-7-O-L-rhamnopyranoside (cpd45250): MetaCyc Flavonol-3-O-Glu-16-Glu-7-O-Rhams
a butirosin (cpd45251): formula C21H45N5O12, charge 4, mass 559.613; SMILES [NH3+]CC[C@H](O)C(=O)N[C@@H]1C[C@H]([NH3+])[C@@H](O[C@H]2O[C@H](C[NH3+])[C@@H](O)[C@H](O)[C@H]2[NH3+])[C@H](O[C@@H]2O[C@H](CO)C(O)[C@H]2O)[C@H]1O; InChIKey XEQLFNPSYWZPOW-KRKVEZTKSA-R; MetaCyc Butirosins
a lividomycin (cpd45252): MetaCyc Lividomycins
a fortimicin (cpd45253): MetaCyc Fortimicins
a neomycin (cpd45254): MetaCyc Neomycins
an N-stearoyl-2-lysophosphatidylethanolamine (cpd45255): formula C24H46NO8PR, charge -1; SMILES *C(=O)OC[C@@H](O)COP(=O)([O-])OCCNC(=O)CCCCCCCCCCCCCCCCC; MetaCyc N-Stearoyl-2-lyso-PE
an N-linoleoyl-2-lysophosphatidylethanolamine (cpd45256): formula C24H42NO8PR, charge -1; SMILES *C(=O)OC[C@@H](O)COP(=O)([O-])OCCNC(=O)CCCCCCC/C=C\C/C=C\CCCCC; MetaCyc N-Linoleoyl-2-lyso-PE
an N-oleoyl-2-lysophosphatidylethanolamine (cpd45258): formula C24H44NO8PR, charge -1; SMILES *C(=O)OC[C@@H](O)COP(=O)([O-])OCCNC(=O)CCCCCCC/C=C\CCCCCCCC; MetaCyc N-Oleoyl-2-lyso-PE
an N-palmitoyl-2-lysophosphatidylethanolamine (cpd45259): formula C22H42NO8PR, charge -1; SMILES *C(=O)OC[C@@H](O)COP(=O)([O-])OCCNC(=O)CCCCCCCCCCCCCCC; MetaCyc N-Palmitoyl-2-lyso-PE
an N-oleoyl-1-lysophosphatidylethanolamine (cpd45260): formula C24H44NO8PR, charge -1; SMILES *C(=O)O[C@H](CO)COP(=O)([O-])OCCNC(=O)CCCCCCC/C=C\CCCCCCCC; MetaCyc N-Oleoyl-1-lyso-PE
an N-palmitoyl-1-lysophosphatidylethanolamine (cpd45261): formula C22H42NO8PR, charge -1; SMILES *C(=O)O[C@H](CO)COP(=O)([O-])OCCNC(=O)CCCCCCCCCCCCCCC; MetaCyc N-Palmitoyl-1-lyso-PE
an oxyvinylglycine (cpd45263): MetaCyc CPD-20107
an N-stearoyl-1-lysophosphatidylethanolamine (cpd45264): formula C24H46NO8PR, charge -1; SMILES *C(=O)O[C@H](CO)COP(=O)([O-])OCCNC(=O)CCCCCCCCCCCCCCCCC; MetaCyc N-Stearoyl-1-lyso-PE
an N-linoleoyl-1-lysophosphatidylethanolamine (cpd45265): formula C24H42NO8PR, charge -1; SMILES *C(=O)O[C@H](CO)COP(=O)([O-])OCCNC(=O)CCCCCCC/C=C\C/C=C\CCCCC; MetaCyc N-Linoleoyl-1-lyso-PE
an L-lysine or meso-2,6-diaminoheptanedioate (cpd45266): formula C6H14N2O2R, charge 1; SMILES *[C@H]([NH3+])CCC[C@H]([NH3+])C(=O)[O-]; MetaCyc Lysine-or-DAP
pipecolate (cpd45267): formula C6H11NO2, charge 0, mass 129.158; SMILES O=C([O-])C1CCCC[NH2+]1; InChIKey HXEACLLIILLPRG-UHFFFAOYSA-N; synonyms 2-piperidinecarboxylic acid; homoproline; pipecolinic acid; piperidine-2-carboxylic acid; MetaCyc CPD-20333
a branched-chain amino acid (cpd45270): synonyms BCAA; MetaCyc Branched-Amino-Acids
a [phospholipid]-trans-vaccenate (cpd45271): formula C18H33OR, charge 0; SMILES *C(=O)CCCCCCCCC/C=C/CCCCCC; MetaCyc Phospholipid-trans-vaccenate; reaction: Vaccenoyl-Lipid <=> a [phospholipid]-trans-vaccenate (rxn59135)
a non-proteinogenic alpha-amino acid (cpd45272): synonyms a non-standard alpha amino acid; MetaCyc Non-standard-amino-acids
a [phospholipid]-elaidate (cpd45273): formula C18H33OR, charge 0; SMILES *C(=O)CCCCCCC/C=C/CCCCCCCC; MetaCyc Phospholipid-elaidate; reaction: Oleoyl-groups <=> a [phospholipid]-elaidate (rxn60169)
a [phospholipid]-palmitelaidate (cpd45274): formula C16H29OR, charge 0; SMILES *C(=O)CCCCCCC/C=C/CCCCCC; MetaCyc Phospholipid-palmitelaidate; reaction: Palmitoleoyl-lipid <=> a [phospholipid]-palmitelaidate (rxn57217)
a cis,trans-polyisoprenyl diphosphate (cpd45275): synonyms a cis,trans-polyisoprenyln-PP; MetaCyc CIS-TRANS-POLYISOPRENYL-PP
an all-cis polyisoprenyl diphosphate (cpd45276): MetaCyc CiS-POLYISOPRENYL-PP
a glycosylinositolphosphoceramide(42:2)-3 (cpd45277): formula C16H27NO16PR2, charge -1; SMILES *C(=O)N[C@@H](COP(=O)([O-])O[C@@H]1[C@H](O)[C@H](O)[C@@H](O)[C@H](O)[C@H]1OC1O[C@H](CO)[C@@H](O)[C@H](O)[C@H]1O)[C@@H](*)O; synonyms a GIPC(42:2)-3; MetaCyc GIPC-42-2-3s
a glycosylinositolphosphoceramide(34:1)-3 (cpd45278): formula C16H27NO16PR2, charge -1; SMILES *C(=O)N[C@@H](COP(=O)([O-])O[C@@H]1[C@H](O)[C@H](O)[C@@H](O)[C@H](O)[C@H]1OC1O[C@H](CO)[C@@H](O)[C@H](O)[C@H]1O)[C@@H](*)O; synonyms a GIPC(34:1)-3; MetaCyc GIPC-34-1-3s
a glycosylinositolphosphoceramide(42:1)-2 (cpd45279): formula C16H27NO16PR2, charge -1; SMILES *C(=O)N[C@@H](COP(=O)([O-])O[C@@H]1[C@H](O)[C@H](O)[C@@H](O)[C@H](O)[C@H]1OC1O[C@H](CO)[C@@H](O)[C@H](O)[C@H]1O)[C@@H](*)O; synonyms a GIPC(42:1)-2; MetaCyc GIPC-42-1-2s
a glycosylinositolphosphoceramide(46:1)-3 (cpd45280): formula C16H27NO16PR2, charge -1; SMILES *C(=O)N[C@@H](COP(=O)([O-])O[C@@H]1[C@H](O)[C@H](O)[C@@H](O)[C@H](O)[C@H]1OC1O[C@H](CO)[C@@H](O)[C@H](O)[C@H]1O)[C@@H](*)O; synonyms a GIPC(46:1)-3; MetaCyc GIPC-46-1-3s
a glycosylinositolphosphoceramide(40:2)-3 (cpd45281): formula C16H27NO16PR2, charge -1; SMILES *C(=O)N[C@@H](COP(=O)([O-])O[C@@H]1[C@H](O)[C@H](O)[C@@H](O)[C@H](O)[C@H]1OC1O[C@H](CO)[C@@H](O)[C@H](O)[C@H]1O)[C@@H](*)O; synonyms a GIPC(40:2)-3; MetaCyc GIPC-40-2-3s
a glycosylinositolphosphoceramide(46:0)-2 (cpd45282): formula C16H27NO16PR2, charge -1; SMILES *C(=O)N[C@@H](COP(=O)([O-])O[C@@H]1[C@H](O)[C@H](O)[C@@H](O)[C@H](O)[C@H]1OC1O[C@H](CO)[C@@H](O)[C@H](O)[C@H]1O)[C@@H](*)O; synonyms a GIPC(46:0)-2; MetaCyc GIPC-46-0-2
a glycosylinositolphosphoceramide(40:1)-2 (cpd45283): formula C16H27NO16PR2, charge -1; SMILES *C(=O)N[C@@H](COP(=O)([O-])O[C@@H]1[C@H](O)[C@H](O)[C@@H](O)[C@H](O)[C@H]1OC1O[C@H](CO)[C@@H](O)[C@H](O)[C@H]1O)[C@@H](*)O; synonyms a GIPC(40:1)-2; MetaCyc GIPC-40-1-2s
a glycosylinositolphosphoceramide(44:1)-3 (cpd45284): formula C16H27NO16PR2, charge -1; SMILES *C(=O)N[C@@H](COP(=O)([O-])O[C@@H]1[C@H](O)[C@H](O)[C@@H](O)[C@H](O)[C@H]1OC1O[C@H](CO)[C@@H](O)[C@H](O)[C@H]1O)[C@@H](*)O; synonyms a GIPC(44:1)-3; MetaCyc GIPC-44-1-3s
a glycosylinositolphosphoceramide(38:1)-3 (cpd45285): formula C16H27NO16PR2, charge -1; SMILES *C(=O)N[C@@H](COP(=O)([O-])O[C@@H]1[C@H](O)[C@H](O)[C@@H](O)[C@H](O)[C@H]1OC1O[C@H](CO)[C@@H](O)[C@H](O)[C@H]1O)[C@@H](*)O; synonyms a GIPC(38:1)-3; MetaCyc GIPC-38-1-3s